# Pam
Organism: Mus musculus
Protein name: Peptidyl-glycine alpha-amidating monooxygenase

Receptors in cell-cell communication lists:
Dpp4 (Dipeptidyl peptidase 4): listed by LIANA mouse consensus
Fap (Prolyl endopeptidase FAP): listed by LIANA mouse consensus